LCBs, PA, MAPKs, and ROS in the signaling pathways that lead to cell death to prevent proliferation of biotroph pathogens
Long-chain bases, phosphatidic acid, MAPKs, and reactive oxygen species as nodal signal transducers in stress responses in Arabidopsis. Mariana Saucedo-García, et al. Front Plant Sci. 2015;6:55. PMC4327526, F4

LCBs, PA, MAPKs, and ROS in the signaling pathways that lead to cell death to prevent proliferation of biotroph pathogens. The presence of a biotrophic or a hemibiotrophic pathogen is perceived and the information is transduced as a surge of long-chain bases at the endoplasmic reticulum in a pathway that involves MPK cascades and ROS as illustrated. As a result, cell death is unchained in a very restricted zone of the plant tissue. This avoids substrate availability for pathogen proliferation, preventing its dissemination. This programmed cell death is a fundamental part of the hypersensitive reaction or HR, a successful and effective way of defense against pathogens. Exposure to the non-virulent bacterial strain Pst (AvrRpm1) or to FB1, the toxin secreted by F. verticillioides, both result in increased levels of LCBs and LCB-Ps within the endoplasmic reticulum. Accumulation of these mediators ultimately leads to PCD through a mechanism involving the synthesis and accumulation of ROS within the chloroplast, following activation of a MAPK cascade that includes MPK6. LCB, free long-chain base; LCB-P, phosphorylated form of long-chain base; MKK4/MKK5, mitogen-activated protein kinase kinase activators of MPK6, MPK, mitogen-activated protein kinase; MP3K, mitogen-activated protein kinase kinase kinase; PCD, programmed cell death; Pst avrRPM1, Pseudomonas syringae pv tomato DC3000 expressing avrRPM1, a bacterial avirulence determinant that responds to the NDR1-dependent CC-NBS-type R gene; ROS, reactive oxygen species.
